GR79236
Type: synthetic organic

Targets:
- A1 receptor [Adora1] (agonist, selective; pKi 8.5; rat; PMID 16518376)
- A2A receptor [ADORA2A] (agonist, selective; pKi 5.9; human; PMID 16518376)